Reaction catalysed:
- noranthrone + O2 = norsolorinic acid + H2O
Rhea reactions: noranthrone + O2 = norsolorinic acid + H2O (RHEA:35191)
Pathways recorded on its proteins:
- Mycotoxin biosynthesis; aflatoxin biosynthesis (1)

Swiss-Prot proteins (1 in 1 organisms):
- Aspergillus flavus (strain ATCC 200026 / FGSC A1120 / IAM 13836 / NRRL 3357 / JCM 12722 / SRRC 167): hypC (B8NI03)

This is EC 1.13.12.20, noranthrone monooxygenase.
Other names: norsolorinate anthrone oxidase
Class: Oxidoreductases (EC 1.-.-.-) > Acting on single donors with incorporation of molecular oxygen (oxygenases). The oxygen incorporated need not be derived from O2 (EC 1.13.-.-) > With incorporation of one atom of oxygen (internal monooxygenases or internal mixed function oxidases) (EC 1.13.12.-)
Comments:
- Involved in the synthesis of aflatoxins in the fungus Aspergillus parasiticus.
